Pathway figure: Biological interaction network revealed by Ingenuity Pathway Analysis
Paper: Identification of Differentially Expressed Proteins in the Serum of Colorectal Cancer Patients Using 2D-DIGE Proteomics Analysis. Lay Cheng Lim, et al. Pathol Oncol Res. 2016;22:169-177. PMC4681751, F1
Automatic matches of the figure's words to Homo sapiens gene names (unchecked): HBB, ZFP36, ZNF365, LGALS7B, PLTP, APOE, KRT10, TNF, C4B, APOA1, DUSP14, CCL27, HTR4, MAFF, SERPINA1, APOA2, TREM1, PROC, SYNJ2, LAT2, ALB, ITIH4

Caption: Biological interaction network revealed by Ingenuity Pathway Analysis. The network is revealed as circles (genes) and lines (biological relationship). Solid lines indicate direct interaction, and dotted lines indicate indirect interactions between the genes. Genes highlighted in orange are the potential candidates chosen for further validation
